HSP32 (SGD:S000006201)
GO-CAM causal activity model. Organism: Saccharomyces cerevisiae S288C.

Annotated activities:
- HSP32 acts in protein folding [PMID 26466368]
- HSP32 acts in cellular response to nutrient levels [PMID 24706893]
- HSP32 acts in methylglyoxal catabolic process [PMID 27984092]
- HSP32 has protein folding chaperone [PMID 26466368]
Other statements:
- HSP32 (located in P-body) [PMID 24706893]
- HSP32 (located in cytoplasmic stress granule) [PMID 24706893]
- HSP32 (located in cytoplasmic stress granule) [PMID 26777405]